Regulon: LldR regulon
Organism: Burkholderia phymatum STM815
Source: RegPrecise 3
Regulator type: Transcription factor
Regulation mode: repressor
Size: 5 genes in 2 operons
Method: comparative genomics reconstruction; positions are relative to the first gene's start codon
Biological process: Lactate utilization
Effector: L-lactate
Regulator family: GntR/Others
Regulator locus tag: Bphy_5379
Regulog: LldR - Burkholderia

Regulated operons:
- lldR. Site: AATTGGTTGGACCAATG at -29 (score 5.4). Genes: lldR (Bphy_5379): Lactate-responsive regulator LldR, GntR family.
- lldE-lldG-lldF-lldP. Site: CATTGGTCCAACCAATT at -121 (score 5.7). Genes: lldE (Bphy_5378): L-lactate dehydrogenase, Fe-S oxidoreductase subunit LldE; lldG (Bphy_5377): L-lactate dehydrogenase, subunit LldG; lldF (Bphy_5376): L-lactate dehydrogenase, Iron-sulfur cluster-binding subunit LldF; lldP (Bphy_5375): L-lactate permease.
